phosphogluconate 2-dehydrogenase
KEGG ortholog K00032
EC: 1.1.1.43

Reactions catalysed:
  6-Phospho-D-gluconate + NAD+ <=> 6-Phospho-2-dehydro-D-gluconate + NADH + H+ (R02032)
  6-Phospho-D-gluconate + NADP+ <=> 6-Phospho-2-dehydro-D-gluconate + NADPH + H+ (R02034)

Pathways:
  Pentose phosphate pathway (map00030)
  Glutathione metabolism (map00480)
  Metabolic pathways (map01100)
  Microbial metabolism in diverse environments (map01120)

Functional classification:
  Enzymes > 1. Oxidoreductases > 1.1  Acting on the CH-OH group of donors > 1.1.1  With NAD+ or NADP+ as acceptor > 1.1.1.43  phosphogluconate 2-dehydrogenase

Genes in model organisms:
  Pseudomonas aeruginosa PAO1: PA2263

Cross-references:
  GO: 0008114

References:
  del Castillo T et al. Convergent peripheral pathways catalyze initial glucose catabolism in Pseudomonas putida: genomic and flux analysis. J Bacteriol 189:5142-52 (2007) doi:10.1128/JB.00203-07
